Schematic diagram and regulation mechanism of LPL, FFA and MG absorption
The regulation mechanism of α-linolenic acid bioavailability by flaxseed lignan macromolecules in O/W emulsions. Chen Cheng, et al. NPJ Sci Food. 2026;10(NA). PMC13194958, F7

a Schematic diagram of LPL, FFA, and MG absorption by intestinal epithelial cells and intracellular lipid metabolism; b Regulatory pathway of FLM, FLM150, SDG, and SECO on lipid metabolism within intestinal epithelial cells; c Regulatory of FLM, FLM150, SDG, and SECO on ALA involvement in different lipid metabolic pathways within intestinal epithelial cells. (It reflected that the mechanistic impact of FLM and its processed derivatives on enterocytic lipid resynthesis involves distinct pathways. In the pathway of TG synthesis from FFA and MG, co-administration of FLM or FLM150 with FO emulsions reduced lymphatic MG levels while elevating TG concentrations compared to the standard emulsion group (FO emulsion without FLMs). FLM exhibited additional enhancement of DG synthesis and outperformed FLM150 in this regard. In phospholipid metabolism (from LPE to PE and PC), FLM, FLM150, and SDG reduced lymphatic LPE levels compared to controls, implying their potential to stimulate lysophospholipid acyltransferase activity and accelerate PE synthesis. In contrast, SECO had no effect on LPE-to-PE conversion but markedly elevated PC levels. Regarding the lipid metabolic process involving ALA (c), the co-intake of SDG or SECO with FO, respectively, could enhance the metabolic flux of ALA toward DG and PE. The differential redistribution of ALA across lymphatic lipid species, particularly its SECO-driven enrichment in phospholipids, may critically influence its systemic metabolic fate and bioavailability
